Relations of Homo sapiens an aliphatic amine in HumanCyc, through Pathway Commons
The pairs below are inferred automatically from reactions and complexes. Any citations are for those, not for the pair itself.

an aliphatic amine is used to produce aldehyde; ammonium; hydrogen peroxide.